cytoplasmic Fe-S cluster assembly
GO-CAM causal activity model. Organism: Saccharomyces cerevisiae S288C.
Gene products: ISU1

Activities:
1. activity of ISU1 [mutant phenotype: PMID 31040179]
   is causally upstream of or within iron-sulfur cluster assembly [mutant phenotype: PMID 31040179]